# CcmR regulon

Organism: Thermosynechococcus elongatus BP-1
Source: RegPrecise 3
Regulator type: Transcription factor
Regulation mode: repressor
Size: 12 genes in 3 operons
Method: comparative genomics reconstruction; positions are relative to the first gene's start codon

Regulated operons:
Operon cmpA-cmpB-cmpC-cmpD
  Site: ATAGATTGTTTGCAAT at -124 (score 4.1)
  cmpA: Bicarbontate ABC transporter, substrate-binding protein
  cmpB: Bicarbontate ABC transporter, permease protein
  cmpC: Bicarbontate ABC transporter, ATP-binding protein 1
  cmpD: Bicarbontate ABC transporter, ATP-binding protein 2
Operon mnhC-mnhD-mnhE-mnhF-mnhG-slr2011-mnhB
  Sites: ATTGATAAAAATCTAT at -219 (score 5); ATTGACATTGATCTAA at -193 (score 4.4)
  mnhC (tll1818): Na/H antiporter, subunit C
  mnhD (tll1817): Na/H antiporter, subunit D
  mnhE (tll1816): Predicted Na/H antiporter, subunit E
  mnhF (tsl1815): Na/H antiporter, subunit F
  mnhG (tsl1814): Na/H antiporter, subunit G
  slr2011 (tll1813): Predicted subunit of the Na/H antiporter
  mnhB (tll1812): Na/H antiporter, subunit B
Operon ccmR
  Site: ATAGAATTTCGTCTAT at -42 (score 5.1)
  ccmR (tlr2037): Carbon assimilation transcriptional regulator, LysR family

Biological process: Carbon dioxide fixation
Regulator family: LysR
Regulator locus tag: tlr2037
Regulog: CcmR - Cyanobacteria
